unm_to259b (ZFIN:ZDB-GENE-070117-418)
Organism: Danio rerio
Type: Gene Ontology causal activity model

Annotated activities:
- ZDB-GENE-070117-418 acts causally upstream of or within cartilage development [mutant phenotype: PMID 9007254]